EC 3.6.3.16: arsenite-transporting ATPase (BRENDA)
Reaction: ATP + H2O + arsenite/in = ADP + phosphate + arsenite/out
Class: Hydrolases > Acting on acid anhydrides > Acting on acid anhydrides to catalyse transmembrane movement of substances
Synonyms: Acr2, ACR2-ArsC, ACR3, ACR3-ArsC, ACR3-ArsC fusion protein, ARSA, ArsA ATPase, ArsAB, ArsAB arsenite (As(III)) translocating ATPase, ArsAB extrusion pump, ArsAB pump, arsenic detoxification pump, Arsenical resistance ATPase, Arsenite-translocating ATPase, Arsenite-transporting ATPase, arsenite/antimonite resistance pump, As(III)-translocating ATPase, ASNA-1, ASNA1, ATP-dependent arsenite pump, Rv2643